Defective AVP does not bind AVPR1A,B and causes neurohypophyseal diabetes insipidus (NDI)

Organism: Homo sapiens
Source: Reactome R-HSA-5619099

Arginine vasopressin (AVP(20-28)) is a 9 amino-acid long signal peptide produced by cleavage of the precursor protein AVP in the hypothalamus. It mediates the reabsorption of water in the kidney and its synthesis and release are physiologically regulated by plasma osmolarity, blood pressure and/or blood volume. AVP(20-28) binds to vasopressin receptors AVPR1 and 2, located on the basolateral surface of the kidney collecting duct. This binding results in interaction of AVPRs with the G protein alpha-s. Following a cascade of downstream events, ultimately the water channel aquaporin 2 (AQP2) translocates from intracellular stores to the apical surface where it functions as the entry site for water reabsorption. When water balance is achieved, plasma levels of AVP(20-28) drop and AQP2 levels in the apical plasma membrane are decreased.
Mutations in AVP make it unavailable to its AVPRs in the kidney, resulting in dysregulation of water reabsorption. This can cause familial neurohypophyseal diabetes insipidus (FNDI), an autosomal dominant disorder characterised by persistent excessive thirst resulting in constant drinking (polydipsia) and passage of large volumes of urine (polyuria). In FNDI, the production and release of AVP from the posterior pituitary gland is impaired (Moeller et al. 2013).
PMID: 23360744

Parent pathway: SLC transporter disorders

Steps:

Reaction 1: Defective AVP mutants do not bind AVPR1A,B
Failed reaction: it does not take place, and no products form. Normal inputs: AVPR1A,B [plasma membrane] + AVP mutants [extracellular region]
Arginine vasopressin (AVP(20-28)) is a 9 amino-acid long signal peptide produced by cleavage of the precursor protein AVP in the hypothalamus. It mediates the reabsorption of water in the kidney and its synthesis and release are physiologically regulated by plasma osmolarity, blood pressure and/or blood volume. Mutations in AVP make it unavailable to its receptors (AVPR1A and AVPR1B) in the kidney, resulting in dysregulation of water reabsorption. This can cause familial neurohypophyseal diabetes insipidus (FNDI), an autosomal dominant disorder characterised by persistent excessive thirst resulting in constant drinking (polydipsia) and passage of large volumes of urine (polyuria). In FNDI, the production and release of AVP from the posterior pituitary gland is impaired (Moeller et al. 2013). Mutations that cause FNDI include A1T, E47del, C67*, G23R, P7L, Y2H and V67A (Ito et al. 1993, Yuasa et al. 1993, Nagasaki et al. 1995, Heppner et al. 1998, Willcutts et al. 1999, Rittig et al. 2002, Christensen et al. 2004).
Where:
  AVPR1A,B = any of AVPR1A, AVPR1B
  AVP mutants = any of AVP A1T, AVP C67*, AVP E47del, AVP G23R, AVP P7L, AVP V67A, AVP Y2H
  AVP E47del: with Deletion of residues 47 to 47
PMID: 8514868, 12107248, 10369876, 9467595, 8103767, 14673472, 23360744, 7714110

Participating genes (3): AVP, AVPR1A, AVPR1B